EC 2.3.1.190: acetoin dehydrogenase system (BRENDA)
Reaction: acetoin + CoA + NAD+ = acetaldehyde + acetyl-CoA + NADH + H+
Class: Transferases > Acyltransferases > Transferring groups other than aminoacyl groups
Synonyms: acetoin dehydrogenase, acetoin dehydrogenase complex, acetoin dehydrogenase E1, acetoin dehydrogenase enzyme system, AcoA, AcoAB, AcoB, Ao:DCPIP OR, AoDH ES, PA4150, PA4151
BRENDA pathways: acetoin degradation

Oppermann, F.B.; Schmidt, B.; Steinbuchel, A. Purification and characterization of acetoin:2,6-dichlorophenolindophenol oxidoreductase, dihydrolipoamide dehydrogenase, and dihydrolipoamide acetyltransferase of the Pelobacter carbinolicus acetoin dehydrogenase enzyme system (1991), J. Bacteriol., 173, 757-767.
Organisms: Syntrophotalea carbinolica
Natural substrates and products: The combination of purified Ao:DCPIP OR, dihydrolipoamide dehydrogenase, and dihydrolipoamide acetyltransferase in the presence of thiamine diphosphate and the substrate acetoin or methylacetoin results in a coenzyme A-dependent reduction of NAD+
Substrates and products: acetoin + 2,6-dichlorophenolindophenol -> acetaldehyde + ?; diacetyl + 2,6-dichlorophenolindophenol -> ?; methyl acetoin + 2,6-dichlorophenolindophenol -> ? + ?
Expression: up-regulated (the enzymes Ao:DCPIP OR, dihydrolipoamide dehydrogenase, and dihydrolipoamide acetyltransferase are induced during growth on acetoin, whereas they are absent or scarcely present in cells grown on a nonacetoinogenic substrate)
Subunits: component E1, i.e. acetoin:2,6-dichlorophenolindophenol oxidoreductase, exhibits tetrameric alpha2beta2 structure, with alpha, 37500 Da, and beta, 38500 Da, SDS-PAGE
Molecular weight: 143000-177000 Da (gel filtration)
Purification: from acetoin-grown cells
Names used: Ao:DCPIP OR

Lorenzl, H.; Oppermann, F.; Schmidt, B.; Steinbuchel, A. Purification and characterization of the E1 component of the Clostridium magnum acetoin dehydrogenase enzyme system (1993), Antonie van Leeuwenhoek, 64, 9-15.
Organisms: Clostridium magnum
Expression: up-regulated (formation of the enzyme components of the acetoin dehydrogenase enzyme system E1, i.e. acetoin:2,6-dichlorophenolindophenol oxidoreductase Ao:DCPIP OR,, E2, i.e. dihydrolipoamide acetyltransferase DHLTA, and E3, i.e. dihydrolipoamide dehydrogenase DHLDH, are induced during growth on acetoin)
Subunits: component E1, i.e. acetoin:2,6-dichlorophenolindophenol oxidoreductase, exhibits tetrameric alpha2beta2 structure, with alpha, 38500 and beta, 34000 Da, SDS-PAGE
Molecular weight: 138000 Da (gel filtration, component E1, i.e. acetoin:2,6-dichlorophenolindophenol oxidoreductase)
Purification: component E1, i.e. acetoin:2,6-dichlorophenolindophenol oxidoreductase

Payne, K.A.; Hough, D.W.; Danson, M.J. Discovery of a putative acetoin dehydrogenase complex in the hyperthermophilic archaeon Sulfolobus solfataricus (2010), FEBS Lett., 584, 1231-1234.
Organisms: Saccharolobus solfataricus
Protein: pdhB-1 (Q97YF5), pdhA-1 (Q97YF6) (pdhB-1 (Q97YF5): E1beta subunit; pdhA-1 (Q97YF6): E1alpha subunit)
Substrates and products: acetoin + 2,6-dichlorophenolindophenol -> acetaldehyde + ? (E1 complex); diacetyl + 2,6-dichlorophenolindophenol -> ? (E1 complex, 59% of the activity with acetoin); methyl acetoin + 2,6-dichlorophenolindophenol -> ? + ? (E1 complex, 107% of the activity with acetoin); no detectable activity with 2-oxoglutarate, pyruvate or the branched-chain 2-oxoacids, 4-methyl-2-oxopentanoate, 3-methyl-2-oxopentanoate and 3-methyl-2-oxobutanoate
KM: 0.0028 mM for acetoin (E1 complex, 80°C, pH 7.0)
Subunits: component E1, i.e. acetoin:2,6-dichlorophenolindophenol oxidoreductase, exhibits tetrameric alpha2beta2 structure, with alpha, 43000 and beta, 33000 Da, SDS-PAGE
Molecular weight: 142000 Da (gel filtration, E1 complex)
Temperature optimum: 80-85 °C
Cloning: component E1alpha; component E1beta

Huang, M.; Oppermann, F.B.; Steinbuechel, A. Molecular characterization of the Pseudomonas putida 2,3-butanediol catabolic pathway (1994), FEMS Microbiol. Lett., 124, 141-150.
Organisms: Pseudomonas putida
Protein: acoA (Q52014), acoB (Q52015) (acoA (Q52014): subunit E1alpha; acoB (Q52015): subunit E1beta)
Subunits: x * 34639, calculated; x * 37267, calculated
Molecular weight: 34639 Da (x * 34639, calculated); 37267 Da (x * 37267, calculated)
Names used: AcoA; AcoB

Priefert, H.; Hein, S.; Krueger, N.; Zeh, K.; Schmidt, B.; Steinbuechel, A. Identification and molecular characterization of the Alcaligenes eutrophus H16 aco operon genes involved in acetoin catabolism (1991), J. Bacteriol., 173, 4056-4071.
Organisms: Alcaligenes eutrophus H16
Protein: acoA (P27745), acoB (P27746) (acoA (P27745): subunit acoA; acoB (P27746): subunit acoB)
Substrates and products: acetoin + 2,6-dichlorophenolindophenol -> acetaldehyde + ? (E1 complex)
Specific activity: 2.15 µmol/min/mg
Subunits: component E1, i.e. acetoin:2,6-dichlorophenolindophenol oxidoreductase, exhibits tetrameric alpha2beta2 structure, with alpha, 35243 Da and beta, 35788 Da, calculated and SDS-PAGE
Molecular weight: 136000 Da (gel filtration)
Purification: from acetoin-grown cells

Krueger, N.; Oppermann, F.B.; Lorenzl, H.; Steinbuechel, A. Biochemical and molecular characterization of the Clostridium magnum acetoin dehydrogenase enzyme system (1994), J. Bacteriol., 176, 3614-3630.
Organisms: Clostridium magnum
Protein: Q46142, Q46143 (Q46142: subunit E1alpha; Q46143: subunit E1beta)
Subunits: x * 35532, subunit E1alpha, calculated; x * 35541, subunit E1beta, calculated
Molecular weight: 35532 Da (x * 35532, subunit E1alpha, calculated); 35541 Da (x * 35541, subunit E1beta, calculated)
Cloning: expression in Escherichia coli

Huang, M.; Oppermann-Sanio, F.B.; Steinbuechel, A. Biochemical and molecular characterization of the Bacillus subtilis acetoin catabolic pathway (1999), J. Bacteriol., 181, 3837-3841.
Organisms: Bacillus subtilis
Cofactors: thiamine diphosphate
Function: disruption of the gene acoA encoding subunit E1alpha results in strains impaired in expression of dephosphate-dependent E1 activity, to remove acetoin from the medium and to grow with acetoin as sole carbon source
Cloning: expression in Escherichia coli

Wang, D.; Zhou, J.; Chen, C.; Wei, D.; Shi, J.; Jiang, B.; Liu, P.; Hao, J. R-acetoin accumulation and dissimilation in Klebsiella pneumoniae (2015), J. Ind. Microbiol. Biotechnol., 42, 1105-1115.
Organisms: Klebsiella pneumoniae, Klebsiella pneumoniae CGMCC 1.6366
Function: physiological function (the acetoin dehydrogenase enzyme system is responsible for R-acetoin dissimilation. Mutants lose the ability to grow on acetoin as the sole carbon source, and the acetoin accumulated cannot be dissimilated. In the presence of another carbon source, the acetoin accumulated in broth of acetoin dehydrogenase mutants is converted to 2,3-butanediol) [Klebsiella pneumoniae]
Application: synthesis (engineering a budC acoABCD double mutant, which has lost 2,3-butanediol dehydrogenase activity and the acetoin dehydrogenase system for R-acetoin production. Optimized conditions include aerobic batch culture and mildly acidic conditions. 62.3 g per l R-acetoin can be produced by budC and acoABCD double mutants in 57 h culture, with an optical purity of 98.0%, and a substrate conversion ratio of 28.7%) [Klebsiella pneumoniae]

Liu, Q.; Liu, Y.; Kang, Z.; Xiao, D.; Gao, C.; Xu, P.; Ma, C. 2,3-Butanediol catabolism in Pseudomonas aeruginosa PAO1 (2018), Environ. Microbiol., 20, 3927-3940 .
Organisms: Pseudomonas aeruginosa, Pseudomonas aeruginosa ATCC 15692
Protein: PA4150 (Q9HWN1), acoB (Q9HWN0) (Q9HWN1: AcoA, Q9HWN0: AcoB) [Pseudomonas aeruginosa, Pseudomonas aeruginosa ATCC 15692]
Substrates and products: acetoin + CoA + NAD+ -> acetaldehyde + acetyl-CoA + NADH + H+ [Pseudomonas aeruginosa, Pseudomonas aeruginosa ATCC 15692]; diacetyl + CoA + NAD+ -> ? [Pseudomonas aeruginosa, Pseudomonas aeruginosa ATCC 15692]
Cofactors: thiamine diphosphate (enzyme is dependent on) [Pseudomonas aeruginosa]
KM: 0.055 mM for acetoin (pH 7.4, 30°C) [Pseudomonas aeruginosa]; 0.483 mM for diacetyl (pH 7.4, 30°C) [Pseudomonas aeruginosa]
Function: malfunction (acoA, acoB are knocked out individually in Pseudomonas aeruginosa PAO1. The mutants lose the ability to grow in acetoin or 2,3-butanediol) [Pseudomonas aeruginosa]; metabolism (the enzyme is involved in 2,3-butanediol catabolism) [Pseudomonas aeruginosa]
Names used: acetoin dehydrogenase enzyme system (consists of TPP-dependent acetoin dehydrogenase (AoDH E1), dihydrolipoamide acetyltransferase (AoDH E2) and dihydrolipoamide dehydrogenase (AoDH E3)) [Pseudomonas aeruginosa]; AcoAB [Pseudomonas aeruginosa]; PA4150 [Pseudomonas aeruginosa]; PA4151 [Pseudomonas aeruginosa]

Zhang, Z.; Zhang, Y.; Yang, D.C.; Zhang, J.L. Expression and functional analysis of three nicosulfuron-degrading enzymes from Bacillus subtilis YB1 (2018), J. Environ. Sci. Health B, 53, 476-485 .
Organisms: Bacillus subtilis, Bacillus subtilis YB10
Function: metabolism (the enzyme is involved in the degradation of the sulfonylurea herbicide nicosulfuron) [Bacillus subtilis]
Localisation: extracellular [Bacillus subtilis]
Cloning: expression in Escherichia coli [Bacillus subtilis]
Names used: acetoin dehydrogenase E1 [Bacillus subtilis]

Peng, Q.; Zhao, X.; Wen, J.; Huang, M.; Zhang, J.; Song, F. Transcription in the acetoin catabolic pathway is regulated by AcoR and CcpA in Bacillus thuringiensis (2020), Microbiol. Res., 235, 126438 .
Organisms: Bacillus thuringiensis
Function: metabolism (the aco operon is essential for utilization of acetoin)
Expression: down-regulated (transcriptions of the aco operon and acoR are repressed by glucose via CcpA, and CcpA specifically bound to sequences within the acoR promoter fragment)